Organism: Mycobacterium ulcerans (strain Agy99)

Sub-pathway: L-tryptophan from chorismate
Step 2 of 5: Anthranilate phosphoribosyltransferase, gene trpD (MUL_3549), UniProt A0PTM6, EC 2.4.2.18
  N-(5-phospho-beta-D-ribosyl)anthranilate + diphosphate = 5-phospho-alpha-D-ribose 1-diphosphate + anthranilate [RHEA:11768]
  Cofactors: Mg(2+)
  Evidence for the pathway: by sequence model
Step 3 of 5: Phosphoribosyl isomerase A, gene priA (MUL_1576), UniProt A0PP18, EC 5.3.1.16, 5.3.1.24
  1-(5-phospho-beta-D-ribosyl)-5-[(5-phospho-beta-D-ribosylamino)methylideneamino]imidazole-4-carboxamide = 5-[(5-phospho-1-deoxy-D-ribulos-1-ylimino)methylamino]-1-(5-phospho-beta-D-ribosyl)imidazole-4-carboxamide [RHEA:15469]
  N-(5-phospho-beta-D-ribosyl)anthranilate = 1-(2-carboxyphenylamino)-1-deoxy-D-ribulose 5-phosphate [RHEA:21540]
  Location: Cytoplasm
  Function: Involved in both the histidine and tryptophan biosynthetic pathways.
  Evidence for the pathway: by sequence model
Step 4 of 5: Indole-3-glycerol phosphate synthase, gene trpC (MUL_1591), UniProt A0PP28, EC 4.1.1.48
  1-(2-carboxyphenylamino)-1-deoxy-D-ribulose 5-phosphate + H(+) = (1S,2R)-1-C-(indol-3-yl)glycerol 3-phosphate + CO2 + H2O [RHEA:23476]
  Evidence for the pathway: by sequence model
Step 5 of 5: Tryptophan synthase alpha chain, gene trpA (MUL_1593), UniProt A0PP30, EC 4.2.1.20
  (1S,2R)-1-C-(indol-3-yl)glycerol 3-phosphate + L-serine = D-glyceraldehyde 3-phosphate + L-tryptophan + H2O [RHEA:10532]
  Function: The alpha subunit is responsible for the aldol cleavage of indoleglycerol phosphate to indole and glyceraldehyde 3-phosphate.
  Evidence for the pathway: by sequence model

Pathway: L-tryptophan biosynthesis (amino-acid biosynthesis) in Mycobacterium ulcerans (strain Agy99).
